Reaction: Phosphatidylcholine(18:0/20:4(8Z,11Z,14Z,17Z)) + 2 NADH + 2 Ferricytochrome b5 + O2 = Phosphatidylcholine(18:0/20:5(5Z,8Z,11Z,14Z,17Z)) + 2 Ferrocytochrome b5 + 2 NAD(+) + 2 H2O
Not balanced or not checked.

The same reaction in each source database:
- BiGG: 2 H2O H2O + 2 Nicotinamide adenine dinucleotide + 2 Ferrocytochrome b5 + Phosphatidylcholine(18:0/20:5(5Z,8Z,11Z,14Z,17Z)) = 2 Nicotinamide adenine dinucleotide - reduced + O2 O2 + 2 Ferricytochrome b5 + Phosphatidylcholine(18:0/20:4(8Z,11Z,14Z,17Z))

Names: Delta 5 desaturase (18:0/20:5(5z,8Z,11Z,14Z,17Z))(PC sn-2)

Source identifiers: BiGG PCD5DS_STC_EPA_sn2_c
MetaNetX MNXR160352
